dehydrodieugenol B
Homo sapiens, Comparative Toxicogenomics Database, MeSH C000600757

Effects on cell and tissue processes:
- dehydrodieugenol B results in decreased cellular metabolic process, in MCF-7 Cells (PMID 38719171)
- dehydrodieugenol B results in decreased cellular metabolic process, in MDA-MB-231 Cells (PMID 38719171)
- dehydrodieugenol B results in decreased cellular metabolic process, in Endometrium, Cell Line, Tumor (PMID 38719171)
